# Plxnb1-Rnd1-Rras complex

Organism: Rattus norvegicus
Source: CORUM
Cell line: transfected COS-7 cells; PC12 cells
Purification: coimmunoprecipitation; pull down
Reference: PMID 15297673

Plexins are cell surface receptors for semaphorin molecules, and their interaction regulates cell adhesion and migration in a variety of tissues. The Semaphorin 4D (Sema4D) receptor Plexin-B1 stimulates the GTPase activity of Rras, a member of the Ras superfamily of small GTP-binding proteins. This activity requires the interaction of Plexin-B1with Rnd1. Down-regulation of Rras activity by Plexin-B1 is essential for the Sema4D induced neurite retraction in PC12 cells. No interaction was detected between R-Ras and the cytoplasmic domain of PlexinB1 in the absence of Rnd1. In contrast, Plexin-B1 interacted with GTP-bound active R-Ras when it was coexpressed with Rnd1.

Subunits (3):
- Plxnb1 (plexin B1): Plexin B1
- Rnd1 (Rho family GTPase 1): Rho family GTPase 1
- Rras (RAS related): Ras-related protein R-Ras

Synonyms: PlexinB1-Rnd1-Rras complex
Functions: GTPase activator activity; positive regulation of GTPase activity; cell surface receptor signaling pathway; cell adhesion; receptor binding
